SynGO synapse annotation of Ctbp2
GO-CAM causal activity model. Organism: Mus musculus.
Rationale: Fig. 5 implies that RIBEYE is essential for the formation of synaptic ribbons at photoreceptor synapes and bipolar synapses. RIBEYE KO causes a loss of synaptic vesicles in the vicinity of the active zone (Fig. 5) and severly impairs neurotransmitter release at bipolar cell to amacrine cell synapses (Fig.6).. Experimental description: "Generation of RIBEYE KI GCamP3 (RBEKI+neo allele)-mutated mice was performed using standard procedures." p. 1110

Annotated activities:
1. structural constituent of presynaptic active zone, enabled by Ctbp2 [electron microscopy, knockout, patch-clamp recording: PMID 26929012]
   occurs in: photoreceptor ribbon synapse [PMID 26929012]

2. structural constituent of presynaptic active zone, enabled by Ctbp2 [electron microscopy, knockout, patch-clamp recording: PMID 26929012]
   occurs in: glutamatergic synapse (part of retina) [PMID 26929012]

Gene products: Ctbp2